EC 3.5.3.25: N(omega)-hydroxy-L-arginine amidinohydrolase

Reaction catalysed:
- N(omega)-hydroxy-L-arginine + H2O = hydroxyurea + L-ornithine
Comments:
- The enzyme participates in the biosynthetic pathway of D-cycloserine, an antibiotic substance produced by several Streptomyces species.
Class: Hydrolases (EC 3.-.-.-) > Acting on carbon-nitrogen bonds, other than peptide bonds (EC 3.5.-.-) > In linear amidines (EC 3.5.3.-)
Rhea reactions: N(omega)-hydroxy-L-arginine + H2O = hydroxyurea + L-ornithine (RHEA:36791)
Cofactors recorded on its proteins: Mn(2+) (1)

Swiss-Prot proteins (1 in 1 organisms):
- Streptomyces lavendulae: dcsB (D2Z025)
